PEX3 (Homo sapiens): relations recorded in Comparative Toxicogenomics Database
This database curates links between chemicals and genes. Its gene-to-gene pairs are inferred by rule, often only because both genes are linked to the same chemical, so the cited papers may not show a direct effect.

PEX3 is affected by (-)-epigallocatechin 3-gallate [PMID 22079256]; 2,3,7,8-tetrachlorodibenzodioxine [PMID 21570461, 22574217]; 4,4'-sulfonyldiphenol [PMID 34186270]; Arsenic Trioxide [PMID 15761015, 15894607]; CGP 52608 [PMID 28238834]; Resveratrol [PMID 23557933]; Selenium [PMID 19244175]; Vitamin E [PMID 19244175]; all-trans-retinoic acid [PMID 15894607, 33167477]; antimycin A [PMID 33512557]; aristolochic acid A [PMID 33212167]; benzo[a]pyrene [PMID 20064835]; bisphenol A [PMID 34186270]; calcitriol [PMID 16002434]; carbamazepine [PMID 25979313]; chenodeoxycholic acid [PMID 27174168]; copper(II) sulfate [PMID 19549813]; cyclosporin A [PMID 20106945, 25562108]; dicrotophos [PMID 28302478]; isotretinoin [PMID 20436886]; paracetamol [PMID 21420995, 26690555, 29067470]; potassium chromate [PMID 22079256]; quercetin [PMID 21632981]; sunitinib [PMID 31533062]; valproic acid [PMID 23179753, 29154799].
PEX3 is in a complex with RORA.